A KEGG ortholog group

## Pathways
  Plant-pathogen interaction (map04626)

## Functional classification
  KEGG Orthology (KO) > Brite Hierarchies > Protein families: genetic information processing > Transcription factors
  Transcription factors > Eukaryotic type > Other transcription factors > AP2/ERF

Name of this ortholog: pathogenesis-related genes transcriptional activator PTI5
KEGG ortholog K13433
Symbol: PTI5

## References
  Zhou J et al. The Pto kinase conferring resistance to tomato bacterial speck disease interacts with proteins that bind a cis-element of pathogenesis-related genes. EMBO J 16:3207-18 (1997) PMID:9214637
  Gu YQ et al. Tomato transcription factors pti4, pti5, and pti6 activate defense responses when expressed in Arabidopsis. Plant Cell 14:817-31 (2002) PMID:11971137
